Candidate Homo sapiens genes, from OCR of the figure and alias matching: SLC3A2, SLC1A5, RALA, ARF1, PC, RHEB, SLC7A5

Caption: Schematic of Rag-independent Gln stimulation of mTORC1 via PLD-derived PA. We have shown that Gln, which enters the cell through SLC1A5, can be metabolized into αKG via either GOT or GDH in the presence or absence of Leu. Although αKG has been shown previously to activate mTORC1 by stimulating GTP loading of RagB for its subsequent activation (), in this study, we have shown that αKG can activate mTORC1 independently of RagA/B. It remains unclear how αKG activates the Arf1–RalA–Rheb–PLD signaling apparatus independently of Rag GTPases; however, PA can activate mTORC1 in the absence of any of the GTPases and in the absence of Gln. The Rag-independent pathway for mTORC1 activation is also independent of Leu. However, Leu can be brought into the cell in exchange for Gln via SLC7A5/SLC3A2, is a potent activator of Rag signaling to mTORC1, and can stimulate glutaminolysis through the activation of GDH (, , ).
Paper: Phospholipase D–dependent mTOR complex 1 (mTORC1) activation by glutamine. Elyssa Bernfeld, et al. J Biol Chem. 2018 Oct 19;293(42):16390-16401. PMC6200938, F6
Pathway figure: Rag-independent Gln stimulation of mTORC1 via PLD-derived PA
